DLG4 (discs, large homolog 4 (Drosophila))
Signalling relations curated in SPIKE. Organism: Homo sapiens.

- Interacts with: HGS (IP) [PMID 16713569]; ACD (Y2H) [PMID 16169070]; ERBB4 (Y2H) [PMID 10725395, 17145710]; ERBB2 (IP) [PMID 16713569]; SPRR2A [PMID 18155796]; PRKCA (IP) [PMID 16713569]; LRP2 (IP) [PMID 16713569]; KCNA2 (Y2H) [PMID 7477295]; KCNA1 [PMID 11937501]; KCNA4 [PMID 11937501]; DYNLL1 (IP) [PMID 16713569]; FZD7 (Y2H) [PMID 12067714]; FZD1 (Y2H) [PMID 12067714]; FZD4 (Y2H) [PMID 12067714]; GRIN1 [PMID 11937501]; GRIN2A [PMID 11937501]; GRIN2B [PMID 11937501]; GRIN2C [PMID 11937501]; GRIN2D [PMID 11937501]; GRB2 [PMID 17474147]; CRIPT [PMID 11937501]; KIF1B (Y2H) [PMID 17145710]; HTT (IP) [PMID 16713569]; KIF13B (Y2H) [PMID 17145710]; FZD2 (Y2H) [PMID 12067714]
- Interacts with: FYN (IP) [PMID 16713569]; ACTN2 (IP) [PMID 16713569]; NLGN1 [PMID 11937501]